Progonadoliberin-1 (GNRH1, UniProt P01148)

Organism: Homo sapiens

Regulation:
Progonadoliberin-1 activates (+) Gonadotropin-releasing hormone receptor

Function:
Stimulates the secretion of gonadotropins; it stimulates the secretion of both luteinizing and follicle-stimulating hormones.